Organism: Pseudomonas aeruginosa PAO1
Source: PAMDB

Proteins:
Acetylglutamate kinase (argB, PA5323); Argininosuccinate lyase (argH, PA5263); N-acetyl-gamma-glutamyl-phosphate reductase (argC, PA0662); Betaine aldehyde dehydrogenase (betB, PA5373); N-succinylarginine dihydrolase (astB, PA0899); succinylglutamate desuccinylase (aruE, PA0901)

Metabolites:
Adenosine diphosphate; Oxygen; Putrescine; Coenzyme A; Phosphate; Agmatine; NADH; L-Aspartic acid; Carbon dioxide; Oxoglutaric acid; Ornithine; Water; NADP; NADPH; Pyrophosphate; Succinic acid; Hydrogen peroxide; N-Acetylornithine; Urea; Ammonium; N-Acetyl-L-glutamyl 5-phosphate; N-Acetyl-L-glutamate 5-semialdehyde; Acetic acid; Adenosine monophosphate; Argininosuccinic acid; L-Arginine; Hydrogen Ion; Adenosine triphosphate; Hydrogen carbonate; L-Glutamine; Gamma-Aminobutyric acid; NAD; Citrulline; 4-(Glutamylamino) butanoate; Gamma-glutamyl-L-putrescine; Succinyl-CoA; 4-Aminobutyraldehyde; Carbamoyl phosphate; Fumaric acid; N-Acetylglutamic acid; N2-Succinyl-L-glutamic acid 5-semialdehyde; N2-Succinyl-L-ornithine; Acetyl-CoA; L-Glutamic acid; Succinic acid semialdehyde

Pathway: arginine metabolism